N(6)-hexanoyl-L-lysyl-[protein] + NAD(+) + H2O = 2''-O-hexanoyl-ADP-D-ribose + nicotinamide + L-lysyl-[protein]
Rhea reaction RHEA:70639

Left side:
- N(6)-hexanoyl-L-lysyl-[protein]: GENERIC:17944; reactive part N(6)-hexanoyl-L-lysine residue (CHEBI:189850)
- NAD(+) [NAD(1−)]: CHEBI:57540; formula C21H26N7O14P2, charge -1; SMILES NC(=O)c1ccc[n+]([C@@H]2O[C@H](COP(=O)([O-])OP(=O)([O-])OC[C@H]3O[C@@H](n4cnc5c(N)ncnc54)[C@H](O)[C@@H]3O)[C@@H](O)[C@H]2O)c1
- H2O [water]: CHEBI:15377; formula H2O, charge 0; SMILES O
Right side:
- 2''-O-hexanoyl-ADP-D-ribose [2''-O-hexanoyl-ADP-D-ribose(2−)]: CHEBI:189844; formula C21H31N5O15P2, charge -2; SMILES CCCCCC(=O)O[C@H]1C(O)O[C@H](COP(=O)([O-])OP(=O)([O-])OC[C@H]2O[C@@H](n3cnc4c(N)ncnc43)[C@H](O)[C@@H]2O)[C@H]1O
- nicotinamide: CHEBI:17154; formula C6H6N2O, charge 0; SMILES NC(=O)c1cccnc1
- L-lysyl-[protein]: GENERIC:9752; reactive part L-lysine residue (CHEBI:29969)
Reaction SMILES (left to right): *N[C@@H](CCCCNC(=O)CCCCC)C(*)=O.NC(=O)C1=CC=C[N+]([C@@H]2O[C@H](COP(=O)([O-])OP(=O)([O-])OC[C@H]3O[C@@H](N4C=NC5=C4N=CN=C5N)[C@H](O)[C@@H]3O)[C@@H](O)[C@H]2O)=C1.[H]O[H]>>CCCCCC(=O)O[C@H]1C(O)O[C@H](COP(=O)([O-])OP(=O)([O-])OC[C@H]2O[C@@H](N3/C=N\C4=C(N)N=CN=C43)[C@H](O)[C@@H]2O)[C@H]1O.NC(=O)C1=CC=CN=C1.*N[C@@H](CCCC[NH3+])C(*)=O
Status: approved, chemically balanced.
Gene Ontology function: GO:0141218 NAD-dependent protein lysine deacylase activity
Specific form of: N(6)-acyl-L-lysyl-[protein] + NAD(+) + H2O = 2''-O-acyl-ADP-D-ribose + nicotinamide + L-lysyl-[protein] (RHEA:54172)

Literature: PMID:24052263
